Reaction class: C1c-C2c:*-*:C4a+X+X-C2a+X+X; C4a-C2a:O4a-*:C1c-C2c
KEGG reaction class RC01750 (atom-type changes at the reaction centre, the different atoms and the matched atoms)

Substrate-product pairs
1,1-Dichloroethylene / 2,2-Dichloroacetaldehyde

Reactions
1,1-Dichloroethylene + NADPH + Oxygen + H+ <=> 2,2-Dichloroacetaldehyde + NADP+ + H2O (R07088)

Pathways
Metabolism of xenobiotics by cytochrome P450 (rn00980)

Orthologs
cytochrome P450 family 2 subfamily E1 [EC:1.14.14.-] (K07415)
